Organism: Acremonium sp. PF
Core enzymes: NRPS

Genes, in cluster order
- emeB (QNN94286.1; 18181 aa, -): nonribosomal peptide synthetase EmeB
- emeC (QNN94287.1; 367 aa, +): 2OG-Fe(II)-dependent dioxygenase EmeC. EC 1.14.11.2

References: PMID 33617244, doi:10.1021/acs.jnatprod.0c01186

The cluster makes emerimicins (FunBGCs FBGC00636).